Caption: Overview of miRNAs and genes regulation patterns in the poplar response to M. brunnea. The red letters are upregulated genes or miRNAs or pathways, and the green letters are downregulated genes or miRNAs or pathways. “ → ” represents induction of mentioned elements or pathway, while “⊥” stands for suppression. A dashed line indicates speculated pathways. SNARE, soluble N-ethyl-maleimide sensitive factor attachment adaptor protein receptor; ABC transporter, ATP-binding cassette transporter; PAL, phenylalanine ammonia-lyase; CAD, cinnamyl alcohol dehydrogenase; POD, peroxidase; F5H, ferulate-5-hydroxylase; MAPK, mitogen-activated protein kinase.
Paper: High-Throughput Sequencing Reveals the Regulatory Networks of Transcriptome and Small RNAs During the Defense Against Marssonina brunnea in Poplar. Yangwenke Liao, et al. Front Plant Sci. 2021;12:719549. PMC8456019, F6
Pathway figure: High-Throughput Sequencing Reveals the Regulatory Networks of Transcriptome and Small RNAs During the Defense Against Marssonina brunnea in Poplar
